Caption: The cAMP/protein kinase A signaling pathway involved in germination of spores in A. nidulans. The presence of a carbon source is sensed by a GPCR that activates the Gα subunit GanB. GanB-GTP activates adenylate cyclase CyaA that produces cyclic adenosine-monophosphate (cAMP). cAMP binds to the regulatory subunit of PKA (PKAR), thus releasing the catalytic subunit PkaA. Active PkaA phosphorylates downstream targets resulting in swelling, germ tube formation and trehalose degradation. PkaA and PkaB have an overlapping role in spore germination in the presence of glucose but an opposite role in germination in the absence of a carbon source.
Paper: Development in Aspergillus. P. Krijgsheld, et al. Stud Mycol. 2013 Mar 15;74(1):1-29. PMC3563288, F11
Pathway figure: The cAMP/protein kinase A signaling pathway involved in germination of spores in A
